Microglial activation in models of inflammation and hypoxia: Implications for chronic intermittent hypoxia
Mechanisms of microglial activation in models of inflammation and hypoxia: Implications for chronic intermittent hypoxia. Elizabeth A. Kiernan, et al. J Physiol. 2016 Mar 15;594(6):1563-1577. PMC4799985, Figure 1

Damage‐associated molecular patterns (DAMPs) are endogenous TLR4 ligands that are among the factors released from stressed and dying cells. Chronic intermittent hypoxia increases several DAMPs that can bind TLR4 in microglia and activate canonical inflammatory signalling cascades. TLR4 signalling utilizes two different pathways: MyD88‐dependent and TRIF‐dependent. The MyD88‐dependent pathway increases pro‐inflammatory gene expression through activation of the MAP kinases ERK, p38 and JNK, and transcription factors including NF‐κB and AP‐1. The TRIF‐dependent pathway induces phosphorylation of IRF3, which then translocates to the nucleus and induces expression of type I interferons (IFNs) such as IFNβ and anti‐inflammatory cytokines. Both MyD88 and TRIF proteins are increased peripherally and centrally after CIH.

Candidate Homo sapiens genes, from OCR of the figure and alias matching: TLR4, CD14, TAB2, IRAK4, TRAF3, TRAF6, IRAK2, MKKS, IRF3, MYD88, TIRAP
